Organism: Roseovarius sp. 217
Source: RegPrecise 3
Regulator type: RNA regulatory element
Size: 4 genes in 1 operons
Method: comparative genomics reconstruction; positions are relative to the first gene's start codon

Regulated operons:
Operon queC-queD-queE-queF
  Element: GTCGAGCGGTCGCAG... at -45 (score 25.8)
  queC (ROS217_16351): Queuosine Biosynthesis QueC ATPase
  queD (ROS217_16356): Queuosine biosynthesis QueD, PTPS-I
  queE (ROS217_16361): Queuosine Biosynthesis QueE Radical SAM
  queF (ROS217_16366): NADPH dependent preQ0 reductase

Regulon: PreQ1 regulon
Biological process: Queuosine biosynthesis
Effector: Pre-queuosine1
Regulator family: RF00522
Regulog: PreQ1 - Rhodobacterales
